protease Do-like 9
KEGG ortholog K25897
Symbol: DEGP9
EC: 3.4.21.-

Genes in model organisms:
  Arabidopsis thaliana (thale cress): DEG9
  Oryza sativa japonica (Japanese rice): 4330694, 4340589
